Buthionine Sulfoximine
Brugia malayi, Comparative Toxicogenomics Database, MeSH D019328

Buthionine Sulfoximine results in decreased activity of protein:
- GCLC (PMID 12659765)
